Candidate Homo sapiens genes, from OCR of the figure and alias matching: DAP, AKR1C1

Caption: The mechanisms for DAP/Lys synthesis. The pathways labeled in the diagram include two variants that use either succinylCoA or acetylCoA. Another uses Ddh to directly convert THDPA to m-DAP. The enzyme reported in this article, ll-DAP-AT, directly converts THDPA to ll-DAP. The DAP dehydrogenase and ll-DAP-AT diagrams show only the enzymatic step that differentiates these pathways from the acyl-DAP pathways. Acronyms in the diagram include THDPA, l-2,3,4,5-tetrahydrodipicolinate; ll-DAP, ll-2,5-diaminopimelate; m-DAP, m-2,6-diaminopimelate; DapA, dihydrodipicolninate synthase; DapB, dihydrodipicolinate reductase; DapD, THDPA acyltransferase; DapC, N-acyl-l-2-amino-6-oxopimelate aminotransferase; DapE, N-acyl-ll-2,6-diaminopimelate deacylase; DapF, DAP epimerase; and LysA, m-DAP decarboxylase. The structures of the intermediates are shown on the left.
Paper: An ll-Diaminopimelate Aminotransferase Defines a Novel Variant of the Lysine Biosynthesis Pathway in Plants. André O. Hudson, et al. Plant Physiol. 2006 Jan;140(1):292-301. PMC1326051, F1
Pathway figure: The mechanisms for DAP/Lys synthesis
